Automatic matches of the figure's words to Homo sapiens gene names (unchecked): PC, CIT, MAL
Automatic matches of the figure's words to Mus musculus gene names (unchecked): pc, Cit, Mal

Caption: A net synthesis of TCA cycle intermediates occurs when the initial reaction is catalysed by GDH which paves the way for the complete oxidation of the carbon skeleton of GLU. This requires pyruvate recycling via the concerted action of malic enzyme (ME) and pyruvate dehydrogenase (PDH) converting malate into acetyl-CoA producing NAD(P)H. Acetyl-CoA is oxidized completely in one turn of the TCA cycle. A partial oxidation of GLU is acquired when pyruvate (PYR) is reduced to lactate (LAC) instead of being oxidized to acetyl-CoA. The redox state of the cell is likely important in the regulation of the destiny of the GLU molecule. Alternative to the activity of GDH, AAT facilitates the formation of α-KG from GLU at the expense of OAA (oxaloacetate); thus no net synthesis of TCA cycle intermediates is obtained. In contrast to the complete oxidation initiated by the activity of GDH, AAT enables the truncated TCA cycle which refers to the net synthesis of aspartate from GLU, a pathway shown to accelerate during hypoglycaemic conditions. PC, pyruvate carboxylase; CIT, citrate.
Paper: Aspects of astrocyte energy metabolism, amino acid neurotransmitter homoeostasis and metabolic compartmentation. Marko Kreft, et al. ASN Neuro. 2012;4(3):e00086. PMC3338196, F3
Pathway figure: Aspects of astrocyte energy metabolism, amino acid neurotransmitter homoeostasis and metabolic compartmentation
